alpha-L-Rha-(1->2)-alpha-L-Rha-(1->4)-alpha-D-Glc-(1->3)-alpha-D-GalNAc-PP-Und (cpd47198) in ModelSEED biochemistry

formula C81H133NO25P2, charge -2, mass 1582.881; SMILES CC(=O)N[C@H]1[C@@H](OP(=O)([O-])OP(=O)([O-])OC/C=C(/C)CC/C=C(/C)CC/C=C(/C)CC/C=C(/C)CC/C=C(/C)CC/C=C(/C)CC/C=C(/C)CC/C=C(/C)CC/C=C(\C)CC/C=C(\C)CCC=C(C)C)O[C@H](CO)[C@H](O)[C@@H]1O[C@H]1O[C@H](CO)[C@@H](O[C@@H]2O[C@@H](C)[C@H](O)[C@@H](O)[C@H]2O[C@@H]2O[C@@H](C)[C@H](O)[C@@H](O)[C@H]2O)[C@H](O)[C@H]1O; InChIKey WSDOEJSAVAGWPP-KVMRMXEDSA-L

Synonyms: alpha-L-rhamnopyranosyl-(1->2)-alpha-L-rhamnopyranosyl-(1->4)-alpha-D-glucopyranosyl-(1->3)-N-acetyl-alpha-D-galactosaminyl-diphospho-ditrans,octacis-undecaprenol

MetaCyc CPD-23930

Formed in:
- dTDP-rhamnose + alpha-L-Rha-(1->4)-alpha-D-Glc-(1->3)-alpha-D-GalNAc-PP-Und <=> H+ + dTDP + alpha-L-Rha-(1->2)-alpha-L-Rha-(1->4)-alpha-D-Glc-(1->3)-alpha-D-GalNAc-PP-Und (rxn59429)
Consumed in:
- UDP-N-acetylglucosamine + alpha-L-Rha-(1->2)-alpha-L-Rha-(1->4)-alpha-D-Glc-(1->3)-alpha-D-GalNAc-PP-Und <=> UDP + H+ + beta-D-GlcNAc-(1->2)-alpha-L-Rha-(1->2)-alpha-L-Rha-(1->4)-alpha-D-Glc-(1->3)-alpha-D-GalNAc-PP-Und (rxn60220)